Blocking ubiquitination of H2AK119 by CK2
KEGG network element N01620, Homo sapiens
Type: Reference

[Definition]
CK2 -| PRC1.3,PRC1.5 -- H2AK119+UB

[Steps]
1) CK2 inhibits PRC1.3,PRC1.5.
2) PRC1.3,PRC1.5 binds H2AK119+UB.

[Genes]
CSNK2A1; casein kinase 2 alpha 1 (GeneID 1457)
CSNK2A2; casein kinase 2 alpha 2 (GeneID 1459)
CSNK2B; casein kinase 2 beta (GeneID 1460)
PCGF3; polycomb group ring finger 3 (GeneID 10336)
PCGF5; polycomb group ring finger 5 (GeneID 84333)
RING1; ring finger protein 1 (GeneID 6015)
RNF2; ring finger protein 2 (GeneID 6045)
RYBP; RING1 and YY1 binding protein (GeneID 23429)
YAF2; YY1 associated factor 2 (GeneID 10138)
AUTS2; activator of transcription and developmental regulator AUTS2 (GeneID 26053)
FBRS; fibrosin (GeneID 64319)
DCAF7; DDB1 and CUL4 associated factor 7 (GeneID 10238)

[Network maps]
Epigenetic regulation by Polycomb complexes (nt06523)

[References]
Barbour H et al. Polycomb group-mediated histone H2A monoubiquitination in epigenome regulation and nuclear processes. Nat Commun 11:5947 (2020) doi:10.1038/s41467-020-19722-9
Liu S et al. NRF1 association with AUTS2-Polycomb mediates specific gene activation in the brain. Mol Cell 81:4663-4676.e8 (2021) doi:10.1016/j.molcel.2021.09.020
Gao Z et al. An AUTS2-Polycomb complex activates gene expression in the CNS. Nature 516:349-54 (2014) doi:10.1038/nature13921
